MNXR169046: reaction in the MetaNetX namespace

Reaction: an octanoate ester (MNXM158960) + H2O (WATER) = octanoate (MNXM750) + an aliphatic alcohol (MNXM94387)
Not balanced or not checked.

The same reaction in each source database:
- Rhea 47356: an octanoate ester + H2O = an aliphatic alcohol + octanoate + H(+)
